# GTP
KEGG compound C00044
Also called: Guanosine 5'-triphosphate

## Properties
* Formula: C10H16N5O14P3
* Exact mass: 522.9907
* Mol weight: 523.18

## Reactions
* 2 GTP <=> Diphosphate + P1,P4-Bis(5'-guanosyl) tetraphosphate (R00012, EC 2.7.7.45)
* ATP + GDP <=> ADP + GTP (R00330, EC 2.7.4.6)
* GTP + H2O <=> GDP + Orthophosphate (R00335, EC 3.6.1.5, 3.6.5.1)
* GTP + Carboxylate + CoA <=> GDP + Orthophosphate + Acyl-CoA (R00394, EC 6.2.1.10)
* GTP + H2O <=> 7,8-Dihydroneopterin 3'-triphosphate + Formate (R00424, EC 3.5.4.16)
* GTP + 4 H2O <=> Formate + 2,5-Diamino-6-(5-phospho-D-ribosylamino)pyrimidin-4(3H)-one + 2 Orthophosphate (R00425, EC 3.5.4.25)
* GTP + H2O <=> GMP + Diphosphate (R00426, EC 3.6.1.9, 3.6.1.8)
* GTP + H2O <=> Formamidopyrimidine nucleoside triphosphate (R00428, EC 3.5.4.16)
* ATP + GTP <=> AMP + Guanosine 3'-diphosphate 5'-triphosphate (R00429, EC 2.7.6.5)
* GTP + Pyruvate <=> GDP + Phosphoenolpyruvate (R00430, EC 2.7.1.40)
* GTP + Oxaloacetate <=> GDP + Phosphoenolpyruvate + CO2 (R00431, EC 4.1.1.32)
* GTP + Succinate + CoA <=> GDP + Orthophosphate + Succinyl-CoA (R00432, EC 6.2.1.4)
* GTP <=> 3',5'-Cyclic GMP + Diphosphate (R00434, EC 4.6.1.1, 4.6.1.2)
* GTP + RNA <=> Diphosphate + RNA (R00441, EC 2.7.7.48, 2.7.7.6)
* GTP + Cytidine <=> GDP + CMP (R00517, EC 2.7.1.48)
* GTP + D-Mannose 1-phosphate <=> Diphosphate + GDP-mannose (R00885, EC 2.7.7.13)
* GTP + D-Glucose 1-phosphate <=> Diphosphate + GDP-glucose (R00954, EC 2.7.7.34)
* GTP + Uridine <=> GDP + UMP (R00968, EC 2.7.1.48)
* GTP + IMP + L-Aspartate <=> GDP + Orthophosphate + N6-(1,2-Dicarboxyethyl)-AMP (R01135, EC 6.3.4.4)
* P1,P4-Bis(5'-guanosyl) tetraphosphate + H2O <=> GTP + GMP (R01232, EC 3.6.1.17)
* GTP + 3-Phospho-D-glycerate <=> GDP + 3-Phospho-D-glyceroyl phosphate (R01517, EC 2.7.2.10)
* GTP + L-Fucose 1-phosphate <=> Diphosphate + GDP-L-fucose (R01951, EC 2.7.7.30)
* dGTP + Thioredoxin disulfide + H2O <=> GTP + Thioredoxin (R02020, EC 1.17.4.2)
* GTP + Itaconate + CoA <=> GDP + Orthophosphate + Itaconyl-CoA (R02405, EC 6.2.1.4)
* GTP + alpha-D-Hexose 1-phosphate <=> Diphosphate + GDPhexose (R03318, EC 2.7.7.28)
* GTP + L-Hydroxylysine <=> GDP + 5-Phosphooxy-L-lysine (R03378, EC 2.7.1.81)
* GTP + (5')ppPur-mRNA <=> Diphosphate + G(5')pppPur-mRNA (R03828, EC 2.7.7.50)
* Adenosyl cobinamide phosphate + GTP <=> Adenosine-GDP-cobinamide + Diphosphate (R05222, EC 2.7.7.62)
* Adenosyl cobinamide + GTP <=> Adenosyl cobinamide phosphate + GDP (R06558, EC 2.7.1.156)
* GTP + 3 H2O <=> 2-Amino-5-formylamino-6-(5-phospho-D-ribosylamino)pyrimidin-4(3H)-one + 2 Orthophosphate (R07306, EC 3.5.4.29)
* 2 GTP <=> 3',5'-Cyclic diGMP + 2 Diphosphate (R08057, EC 2.7.7.65)
* GTP + S-Adenosyl-L-methionine + Reduced acceptor <=> (8S)-3',8-Cyclo-7,8-dihydroguanosine 5'-triphosphate + 5'-Deoxyadenosine + L-Methionine + Acceptor (R09394, EC 4.1.99.22)
* (2S)-2-Phospholactate + GTP <=> (2S)-Lactyl-2-diphospho-5'-guanosine + Diphosphate (R09397, EC 2.7.7.68)
* Coenzyme F420-0 + GTP + L-Glutamate <=> Coenzyme F420-1 + GDP + Orthophosphate (R09399, EC 6.3.2.31)
* Coenzyme F420-1 + GTP + L-Glutamate <=> Coenzyme F420 + GDP + Orthophosphate (R09400, EC 6.3.2.34)
* D-glycero-alpha-D-manno-Heptose 1-phosphate + GTP <=> GDP-D-glycero-alpha-D-manno-heptose + Diphosphate (R09772, EC 2.7.7.71)
* GTP + H2O <=> 7,8-Dihydroneopterin 2',3'-cyclic phosphate + Formate + Diphosphate (R10348, EC 3.5.4.39)
* ATP + GTP <=> 2 Diphosphate + Cyclic GMP-AMP (R10462, EC 2.7.7.86)
* GTP + RNA 3'-terminal-phosphate <=> GMP + Diphosphate + RNA terminal-2',3'-cyclic-phosphate (R10537, EC 6.5.1.5)
* GTP + DNA(n) + 5'-Phospho-DNA(m) <=> GMP + Diphosphate + DNA(n+m) (R10823, EC 6.5.1.7)
* GTP + Gentamicin C <=> GDP + Gentamicin C 2''-phosphate (R11229, EC 2.7.1.190)
* GTP + Valienol 1-phosphate <=> Diphosphate + GDP-valienol (R11402, EC 2.7.7.91)
* Molybdoenzyme molybdenum cofactor + GTP <=> Guanylyl molybdenum cofactor + Diphosphate (R11581, EC 2.7.7.77)
* GTP + Formate <=> dGTP + CO2 + H2O (R11633, EC 1.1.98.6)
* GTP + Dephospho-CoA <=> GDP + CoA (R12608, EC 2.7.1.237, 2.7.1.-)
* Phosphoenolpyruvate + GTP <=> Enolpyruvoyl-2-diphospho-5'-guanosine + Diphosphate (R12646, EC 2.7.7.105)
* 3-Phospho-D-glycerate + GTP <=> 3-(D-Glyceryl)-diphospho-5'-guanosine + Diphosphate (R12647, EC 2.7.7.106)
* GTP + Polyphosphate <=> GDP + Polyphosphate (R12747, EC 2.7.4.34)
* GTP + alpha-D-Arabinopyranose 1-phosphate <=> Diphosphate + GDP-D-arabinopyranose (R12825, EC 2.7.7.-)
* GTP + 6-Carboxymethyl-3,5-dimethyl-4-hydroxypyridin-2-ol <=> Guanylylpyridinol + Diphosphate (R13518, EC 2.7.7.109)

## Pathways
* Purine metabolism (map00230)
* Riboflavin metabolism (map00740)
* Folate biosynthesis (map00790)
* Metabolic pathways (map01100)
* Biosynthesis of secondary metabolites (map01110)
* Nucleotide metabolism (map01232)
* Biosynthesis of cofactors (map01240)
* Biofilm formation - Pseudomonas aeruginosa (map02025)
* Ras signaling pathway (map04014)
* Rap1 signaling pathway (map04015)
* Sulfur relay system (map04122)
* Mitophagy - animal (map04137)
* Autophagy - animal (map04140)
* Endocytosis (map04144)
* Integrated stress response (ISR) signaling pathway (map04156)
* Biofilm formation - Vibrio cholerae (map05111)

## Modules
* Guanine ribonucleotide biosynthesis, IMP => GDP,GTP (M00050)
* Riboflavin biosynthesis, plants and bacteria, GTP => riboflavin/FMN/FAD (M00125)
* Tetrahydrofolate biosynthesis, GTP => THF (M00126)
* Tetrahydrofolate biosynthesis, mediated by ribA and trpF, GTP => THF (M00840)
* Tetrahydrofolate biosynthesis, mediated by PTPS, GTP => THF (M00841)
* Tetrahydrobiopterin biosynthesis, GTP => BH4 (M00842)
* L-threo-Tetrahydrobiopterin biosynthesis, GTP => L-threo-BH4 (M00843)
* Molybdenum cofactor biosynthesis, GTP => molybdenum cofactor (M00880)
* Riboflavin biosynthesis, fungi, GTP => riboflavin/FMN/FAD (M00911)
* PreQ1 biosynthesis, GTP => 7-Aminomethyl-7-deazaguanine (M00988)

## Networks
* Phenylalanine and tyrosine metabolism (nt06016)
* Molybdenum cofactor biosynthesis (nt06025)
* Dopamine and serotonin metabolism (nt06028)

## Classification
* Compounds with biological roles > Nucleic acids > Nucleotides > Ribonucleotides

## Cross-references
* CAS: 86-01-1
* PubChem: 3346
* KNApSAcK: C00007223
* PDB-CCD: GTP[PDBj]
* NIKKAJI: J40.055F
